A human signalling or metabolic network element (an asterisk marks a variant)

[Definition]
P-Dol -- ALG7 >> (ALG13+ALG14) >> ALG1*

[Steps]
Step 1: P-Dol (Dolichyl phosphate) is processed by ALG7 (DPAGT1), then (ALG13+ALG14).
Step 2: The mutant ALG1* fails to act on the product of (ALG13+ALG14).

[Variants]
- 56052v1  ALG1 deficiency

[Metabolites]
- Dolichyl phosphate (C00110)

[Genes]
- ALG7; dolichyl-phosphate N-acetylglucosaminephosphotransferase 1 (GeneID 1798)
- ALG13; UDP-N-acetylglucosaminyltransferase subunit (GeneID 79868)
- ALG14; UDP-N-acetylglucosaminyltransferase subunit (GeneID 199857)
- ALG1; chitobiosyldiphosphodolichol beta-mannosyltransferase (GeneID 56052)

This network is ALG1 deficiency in N-glycan precursor biosynthesis.
KEGG network element N00664, Homo sapiens
Type: Variant

[Network maps]
- N-Glycan biosynthesis (nt06015)

[Pathways]
- N-Glycan biosynthesis (hsa00510)

[Diseases]
- Congenital disorders of glycosylation type I (H00118)

[References]
- Kranz C et al. Congenital disorder of glycosylation type Ik (CDG-Ik): a defect of mannosyltransferase I. Am J Hum Genet 74:545-51 (2004) doi:10.1086/382493
